Enzyme: mannose isomerase
EC 5.3.1.7
Class: Isomerases > Intramolecular oxidoreductases > Interconverting aldoses and ketoses, and related compounds
Systematic name: D-mannose aldose-ketose-isomerase
Also called: D-mannose isomerase; D-mannose ketol-isomerase

Reaction
D-mannose = D-fructose

Reactions in KEGG
D-Mannose <=> D-Fructose (R00877)

Substrates
D-mannose

Products
D-fructose

Pathways
Fructose and mannose metabolism (map00051)
Metabolic pathways (map01100)

Comment
Also acts on D-lyxose and D-rhamnose.

Orthologs
mannose isomerase (K29027)

History
EC 5.3.1.7 created 1961

References
PALLERONI NJ and DOUDOROFF M. Mannose isomerase of Pseudomonas saccharophila. J Biol Chem 218:535-48 (1956) PMID:13278359
